MNXR186098: reaction in the MetaNetX namespace

Reaction: 4-chloro-3-hydroxybutyryl-CoA + CO2 + H(+) + 2 Reduced-ferredoxins = 2 Oxidized-ferredoxins + CoA + 5-chloro-4-hydroxy-2-oxopentanoate
Mass and charge balanced.
Compounds:
- 4-chloro-3-hydroxybutyryl-CoA (MNXM10181; metacycM:CPD-12679), C25H37ClN7O18P3S, charge -4, SMILES CC(C)(COP(=O)([O-])OP(=O)([O-])OC[C@H]1O[C@@H](N2C=NC3=C2N=CN=C3N)[C@H](O)[C@@H]1OP(=O)([O-])[O-])[C@@H](O)C(=O)NCCC(=O)NCCSC(=O)C[C@H](O)CCl
- CO2 (MNXM13; chebi:16526), CO2, charge 0, SMILES O=C=O
- H(+) (MNXM1; mnx:PROTON), H, charge 1, SMILES [H+]
- Reduced-ferredoxins (MNXM681091; seedM:cpd28082), Fe2S2*8, charge 5, SMILES [*][*][Fe+2]1([*][*])S[Fe+3]([*][*])([*][*])S1
- Oxidized-ferredoxins (MNXM588581; seedM:cpd27757), Fe2S2*8, charge 6, SMILES [*][*][Fe+3]1([*][*])S[Fe+3]([*][*])([*][*])S1
- CoA (MNXM727276; chebi:57287), C21H32N7O16P3S, charge -4, SMILES CC(C)(COP(=O)([O-])OP(=O)([O-])OC[C@H]1O[C@@H](N2C=NC3=C2N=CN=C3N)[C@H](O)[C@@H]1OP(=O)([O-])[O-])[C@@H](O)C(=O)NCCC(=O)NCCS
- 5-chloro-4-hydroxy-2-oxopentanoate (MNXM740520; metacycM:CPD-11020), C5H6ClO4, charge -1, SMILES O=C([O-])C(=O)C[C@H](O)CCl

The same reaction in each source database:
- ModelSEED rxn45089: CoA + 5-chloro-4-hydroxy-2-oxopentanoate + 2 Oxidized-ferredoxins = CO2 + H+ + 4-chloro-3-hydroxybutyryl-CoA + 2 Reduced-ferredoxins
